1,2-Diisoheptadecanoyl-sn-glycerol (cpd15701) in ModelSEED biochemistry

formula C37H72O5, charge 0, mass 596.0

Formed in:
- H2O + 1,2-diisoheptadecanoyl-sn-glycerol 3-phosphate <=> Phosphate + H+ + 1,2-Diisoheptadecanoyl-sn-glycerol (rxn10238, EC 3.1.3.4)
Consumed in:
- ATP + 1,2-Diisoheptadecanoyl-sn-glycerol <=> ADP + 1,2-diisoheptadecanoyl-sn-glycerol 3-phosphate (rxn10253, EC 2.7.1.107)
- UDP-glucose + 1,2-Diisoheptadecanoyl-sn-glycerol <=> UDP + H+ + Monoglucosyl-1,2 diisoheptadecanoylglycerol (rxn10283)